Decreased, GnRH pulsatility/release leads to Decreased, LH Surge
Key event relationship 3465, AOP-Wiki
Upstream event: Decreased, GnRH pulsatility/release
Downstream event: Decreased, LH Surge

Taxa (evidence): mammals
Life stages: All life stages
Sex: Unspecific

Part of:
- Decreased, GnRH pulsatility/release leading to estradiol availability, increased via impaired ovulation (AOP 566)

Evidence collection:
The development of the KER is based on structured literature review of records. Description for KER is based on reviews and books on the topic. The method used are described in Annex B.1.

Biological plausibility:
The major role of the GnRH is to interact with its receptor expressed by gonadotropic cells in the anterior pituitary inducing the release of the gonadotropins, luteinizing hormone (LH) and follicle-stimulating hormone (FSH). The biological plausibility to the key event relationship is supported by the physiological role of GnRH surge in evoking LH surge.

Empirical evidence:
In vivo
Atrazine
The effect of atrazine (showing aromatase inducing properties) in lowering LH surge was demonstrated in several papers (Foradori 2009, 2011, 2013, 2014). In Foradori et al., 2009, ovariectomized adult Wistar rats were administered atrazine (50, 100, or 200 mg/kg of body weight daily by gavage) or vehicle for 4 days. Animals were primed with estrogen and progesterone to induce an evening LH surge. Blood samples were obtained over the afternoon and evening and plasma was assayed for LH and FSH. Another cohort of animals was transcardially perfused in the afternoon to examine GnRH activation using FOS immunoreactivity. 4-day treatment with atrazine resulted in a significant reduction in the magnitude of the LH and FSH surges, and this corresponds to a decrease in GnRH neurons expressing FOS immunoreactivity. Examining LH levels and GnRH activation 2 days and 4 days after atrazine withdrawal, within 4 days (but not 2 days) after cessation of atrazine treatment, measures of hypothalamic-pituitary-gonadal (HPG) activation returned to normal (Fig. 4 and Fig. 5).
Figure 4. Photomicrographs of eGFP-GnRH (green), FOS (red), and overlay of control animals and animals treated with 200 mg/kg of atrazine; bar 1⁄4 50 lm. Histogram of the mean ± SEM percentage of GnRH neurons immunoreactive for FOS. *Significant difference from control and 50 mg/kg of atrazine (P < 0.05). GnRH-ir, GnRH immunoreactive. From Foradori et al., 2009
Figure 5. Histograms depicting the mean ± SEM peak LH levels (A) and the percentage of GnRH cells immunoreactive for FOS (B) on the final day of atrazine treatment (Day 0) and 2 days (Day 2) and 4 days (Day 4) after final atrazine treatment. *Significant difference from control group (p<0.05). #Significant difference between atrazine-treated groups (p<0.05). GnRH-ir, GnRH immunoreactive. From Foradori et al., 2009.
In Foradori et al., (2013) ATR treatment (200 mg/kg or vehicle daily for 4 days via gavage to ovariectomized adult female Wistar rats were) resulted in no changes to GnRH gene expression, peptide levels, or immunoreactivity but a reduction in GnRH pulse frequency and an increased pulse amplitude. These findings suggest that ATR acts to inhibit the secretory dynamics of GnRH pulses without interfering with GnRH mRNA and protein synthesis.
Atrazine failed also to alter pituitary sensitivity to the GnRH at any dose used.
Tributyltin (TBT)
Ovariectomized Wistar rats exposed to 100 ng TBT/kg bw/d for 15 days had reduced hypothalamic GnRH mRNA expression and exogenous KISS responsiveness, decreased basal and surge LH levels, reduced exogenous GnRH responsiveness, as well as decreased expression of both estrogen receptor (ER) (ERα and ERβ) in the pituitary (Fig. 6, Sena et al., 2017).
Figure 6. Tributyltin (TBT) rats have an abnormal estrous cycle. Proestrus (P), estrus (E), metestrus-diestrus (M-D). (C) Baseline and surge serum LH levels (n = 5–6). (D) qPCR analysis of GnRH mRNA extracted from female rat hypothalamic tissue (n = 4). (E) GnRH stimulation test. Assessment of serum LH levels 10 min after injection of GnRH agonist (0.1 nmol/kg via ip). Increased serum LH levels in rats treated with a GnRH agonist (indicated as GnRH +) were identified in both control and TBT rats (n = 5–6). (F) Kisspeptin stimulation test. Assessment of serum LH levels 10 min after injection of kisspeptin-10 (10 nmol ip). Increased serum LH levels in rats treated with kisspeptin (indicated as Kiss +) were identified in both control and TBT rats (n = 5–6). Significant differences compared **p ≤ 0.01 and ***p ≤ 0.01 vs saline-treated control groups (indicated as GnRH − or Kiss −). Two-way ANOVA indicated an interaction between groups and treatment (Tukey's multiple comparison test). From Sena et al., 2017.
As reported by Sena et al., (2017), TBT leads to a decreased LH and FSH secretion as result of a lower stimulatory effect induced by reduced GnRH expression levels.
A reduction in the hypothalamic GnRH mRNA expression, the impairment of Kisspeptin-stimulated GnRH release was also observed. As a consequence:
- a reduction in the serum E2 levels and an increase in the serum T levels, leading to abnormal regulation of feedback mechanisms.
- increased leptin secretion may also associate with the impairment of Kisspeptin-stimulated GnRH release.
Endopeptidases
The endopeptidase EC 3.4.24.15 (EP24.15) is a zinc metalloendopeptidase that is widely distributed in a variety of tissues, including the testes, pituitary and the central nervous system.
In recent studies peptidases acting on GnRH at the level of the median eminence have been isolated, the most important appearing to be the zinc metalloendopeptidase-24.15 (EP 24.15; 119 –121).
These observations suggest that endopeptidases exert a physiological role in shaping the GnRH signal directed at the pituitary gonadotrophs at the time of the LH surge and that this may be regulated by gonadal steroids including estrogen.
Ladsun et al., (1989) concluded that EP24.15 is the dominant factor determining the in vivo LHRH (former name of GnRH) degradation, suggesting a role of the enzyme in the regulation of the amount LHRH reaching pituitary gonadotropes (see also Molineaux et al., 1988).
EP 24.15 cleaves the central Tyr5-G1y6 bond in GnRH (Orlowski et al., 1983; Chu and Orlowski, 1985), and it is the primary responsible of the degradation of LHRH in hypothalamic and pituitary membrane preparations and in intact AtT20 cells (an anterior pituitary tumor cell line) (Molineaux, et at., 1988, see Table 1). After intracerebroventricular (icv). administration of GnRH, only about 1% of this peptide was recovered from brain after 1 hr. Concurrent administration of GnRH and N- [1-(RS)-carboxy-3-phenylpropyl]-Ala-Ala-Phe-p-aminobenzoate (cFP-AAF-pAB, a specific inhibitor of EP 24.15), led to a more than 10-fold increase in GnRH recovery. Administration of N-[1- (RS)-carboxy-3-phenylpropyl]-Phe-pAB(cFP-F-pAB) or captopril, inhibitors of other endopeptidases as “enkephalinase” (EP 24.1 1) and angiotensin converting enzyme respectively, did not significantly increase LH recovery.
Intravenous administration of GnRH and either cFP-F-pAB or cFP-AAF-pAB but not captopril, led to an increase in the half-life of GnRH from 10 min to 15 and 20 min, respectively. Concurrent administration of both inhibitors resulted in a dramatic 8-fold increase in the half-life of GnRH Concentrations of plasma GnRH 65 to 80 min after administration of inhibitors were 100- to 200-fold than those in controls.
Table 1. Inhibition of LHRH (GnRH) breakdown by peptidase inhibitors in rats. From Molineaux, 1988.
Wu et al., in 1997 (Fig. 7) demonstrated that Endopeptidase EC 3.4.24.15 in the Rat Median Eminence and Hypophysial Portal Blood modulates the LH surge (an inhibition of its activity with a specific inhibitor augmented the steroid-induced LH increase in ovariectomized rats).
Figure 7. shows the mean (±SE) serum LH concentration (ng/ml) in rats treated with saline only (dashed line), saline plus the EP24.11 inhibitor (dotted line), or saline plus the EP24.11 inhibitor plus the EP24.15 inhibitor (solid line). (B) shows the mean (±SE) integrated area under the curve of serum LH concentration in rats administered saline alone, saline+EP24.11 inhibitor, and saline+EP24.11 inhibitor+EP24.15 inhibitor (from Wu et al., 1997).
GABA modulators
Muscimol (a selective agonist of GABAAR) significantly decreased GnRH biosynthesis in in the preoptic area (POA, anterior (AH) and ventromedial (VMH) hypothalamus, stalk/median eminence (SME), and led to analogous changes in plasma LH concentration (Ciechanowska et al., 2019, see Fig. 8 and 9).
Figure 8. Effect of muscimol and bicuculline on the level of GnRH in the preoptic area (POA), anterior hypothalamus (AH), ventromedial hypothalamus (VM) and the stalk median eminence (SME) of follicular-phase ewes, *p < 0.05, **p < 0.01, ***p < 0.001. Asterisks indicate values that differ significantly from the control group animals. Data are the mean ± SEM, n=6 animals per group (one-way ANOVA) (from Ciechanowska et al., 2019).
Figure 9. Effect of muscimol on the level of LH (A) and LH pulse frequency (B) in blood plasma of follicular-phase ewes, *p<0.05. Asterisks indicate values that differ significantly from the control group animals. Data are the mean SEM, n =6 animals per group (one way ANOVA, Wilcoxon test) (from Ciechanowska et al., 2019).
Light stimulation
In a proposed frequency-dependent control of GnRH neuron firing by RP3V neurons (Piet et al., 2018), neurons using GABA alone (green), kisspeptin alone (blue) and both transmitters innervate GnRH neuron cell bodies and proximal dendrites. At low firing frequencies (2 Hz), RP3V neuronal populations only release GABA that generates small transient increases in GnRH neuron firing (green) and has no substantial impact upon LH secretion (red). At higher firing frequencies (10 Hz), proposed to occur on the afternoon of proestrus, RP3V inputs to GnRH neurons now release kisspeptin (blue) to generate the preovulatory LH surge (red) (see also Fig. 10).
Figure 10. Schematic diagram showing proposed frequency-dependent control of GnRH neuron firing by RP3V neurons. Neurons using GABA alone (green), kisspeptin alone (blue) and both transmitters innervate GnRH neuron cell bodies and proximal dendrites (from Piet et al., 2018).
Dose concordance and temporal concordance
See Annex B.3.

Uncertainties and inconsistencies:
Atrazine
- the effective doses are about 150 times the NOAEL of atrazine (WHO, 2010)
Muscimol, TBT, Atrazine, endopeptidase
The Risk of Bias (RoB) of the primary research study was not evaluated.
For muscimol opposite effect reported when tested in vitro or in other in vivo models.

Known modulating factors:
Not applicable/not investigated in detail.

Quantitative understanding:
At present we are unaware of any well-established quantitative relationships between Kea and KEb.

References:
Chu TG and Orlowski M, 1985. Soluble metalloendopeptidase from rat brain: action on enkephalin-containing peptides and other bioactive peptides. Endocrinology, 116:1418-1425. doi: 10.1210/endo-116-4-1418
Ciechanowska MO, Łapot M, Kowalczyk M, Malewski T, Brytan M, Antkowiak B and Przekop F, 2019. Does kisspeptin participate in GABA-mediated modulation of GnRH and GnRH receptor biosynthesis in the hypothalamic-pituitary unit of follicular-phase ewes? Pharmacol Rep, 71:636-643. doi: 10.1016/j.pharep.2019.02.019
Foradori CD, Hinds LR, Hanneman WH and Handa RJ, 2009. Effects of atrazine and its withdrawal on gonadotropin-releasing hormone neuroendocrine function in the adult female Wistar rat. Biol Reprod, 81:1099-1105. doi: 10.1095/biolreprod.109.077453
Foradori CD, Hinds LR, Quihuis AM, Lacagnina AF, Breckenridge CB and Handa RJ, 2011. The differential effect of atrazine on luteinizing hormone release in adrenalectomized adult female Wistar rats. Biol Reprod, 85:684-689. doi: 10.1095/biolreprod.111.092452
Foradori CD, Sawhney Coder P, Tisdel M, Yi KD, Simpkins JW, Handa RJ and Breckenridge CB, 2014. The effect of atrazine administered by gavage or in diet on the LH surge and reproductive performance in intact female Sprague-Dawley and Long Evans rats. Birth Defects Res B Dev Reprod Toxicol, 101:262-275. doi: 10.1002/bdrb.21109
Foradori CD, Zimmerman AD, Hinds LR, Zuloaga KL, Breckenridge CB and Handa RJ, 2013. Atrazine inhibits pulsatile gonadotropin-releasing hormone (GnRH) release without altering GnRH messenger RNA or protein levels in the female rat. Biol Reprod, 88:9. doi: 10.1095/biolreprod.112.102277
Ladsun A, Reznik S, Molineaux CJ and Orlowski M, 1989. Inhibition of endopeptidase 24.15 slows the in vivo degradation of luteinizing hormone-releasing hormone. J Pharmacol Exp Ther, 251:439-447
Molineaux CJ, Lasdun A, Michaud C and Orlowski M, 1988. Endopeptidase-24.15 is the primary enzyme that degrades luteinizing hormone releasing hormone both in vitro and in vivo. J Neurochem, 51:624-633. doi: 10.1111/j.1471-4159.1988.tb01084.x
Orlowski M, Michaud C and Chu TG, 1983. A soluble metalloendopeptidase from rat brain. Purification of the enzyme and determination of specificity with synthetic and natural peptides. Eur J Biochem, 135:81-88. doi: 10.1111/j.1432-1033.1983.tb07620.x
Piet R, Kalil B, McLennan T, Porteous R, Czieselsky K and Herbison AE, 2018. Dominant Neuropeptide Cotransmission in Kisspeptin-GABA Regulation of GnRH Neuron Firing Driving Ovulation. The Journal of neuroscience : the official journal of the Society for Neuroscience, 38:6310-6322. doi: 10.1523/jneurosci.0658-18.2018
Sena GC, Freitas-Lima LC, Merlo E, Podratz PL, de Araújo JFP, Brandão PAA, Carneiro MTWD, Zicker MC, Ferreira AVM, Takiya CM, de Lemos Barbosa CM, Morales MM, Santos-Silva AP, Miranda-Alves L, Silva IV and Graceli JB, 2017. Environmental obesogen tributyltin chloride leads to abnormal hypothalamic-pituitary-gonadal axis function by disruption in kisspeptin/leptin signaling in female rats. Toxicology and Applied Pharmacology, 319:22-38. doi: https://doi.org/10.1016/j.taap.2017.01.021
World Health Organization. Pesticide Residues in Food 2007: Toxicological Evaluations. Vol. 23. World Health Organization, 2010.
Wu TJ, Pierotti AR, Jakubowski M, Sheward WJ, Glucksman MJ, Smith AI, King JC, Fink G and Roberts JL, 1997. Endopeptidase EC 3.4.24.15 presence in the rat median eminence and hypophysial portal blood and its modulation of the luteinizing hormone surge. J Neuroendocrinol, 9:813-822. doi: 10.1046/j.1365-2826.1997.00637.x